Organism: Homo sapiens
EC: 2.4.1.41
Location: Golgi apparatus membrane; Single-pass type II membrane protein
General function: Cell wall/membrane/envelope biogenesis
Specific function: Catalyzes the initial reaction in O-linked oligosaccharide biosynthesis, the transfer of an N-acetyl-D-galactosamine residue to a serine or threonine residue on the protein receptor. May participate in synthesis of oncofetal fibronectin. Has activity toward Muc1a, Muc2, EA2 and fibronectin peptides.
Domains: Glycos_transf_2 (PF00535), Ricin_B_lectin (PF00652)

Reactions:
UDP-N-acetyl-alpha-D-galactosamine + polypeptide = Uridine 5'-diphosphate + N-acetyl-alpha-D-galactosaminyl-polypeptide (experimental data)
UDP-N-acetyl-D-galactosamine + Protein serine = UDP+Tn antigen (experimental data; R05907)

Pathways:
Mucin type O-glycan biosynthesis (map00512); protein glycosylation

Associated metabolites:
Calcium; Manganese; Uridine diphosphate-N-acetylgalactosamine; Uridine 5'-diphosphate; Lactosamine; UDP-N-acetyl-alpha-D-galactosamine

Gene Ontology:
Biological process: O-glycan processing; post-translational protein modification
Cellular component: perinuclear region of cytoplasm; Golgi membrane; integral to membrane
Molecular function: polypeptide N-acetylgalactosaminyltransferase activity

References:
PMID 14702039, PMID 15489334, PMID 10464263

Protein: Polypeptide N-acetylgalactosaminyltransferase 6 (gene GALNT6, UniProt Q8NCL4, HMDBP01004, locus 12q13); also called GalNAc-T6, Polypeptide GalNAc transferase 6, Protein-UDP acetylgalactosaminyltransferase 6, UDP-GalNAc:polypeptide N-acetylgalactosaminyltransferase 6, pp-GaNTase 6